FeGP cofactor biosynthesis 6-carboxymethyl-5-methyl-4-hydroxy-2-pyridinol synthase
KEGG ortholog K28006
Symbol: hcgA
